Pathway figure: PGE2 inhibits IL-10 production via EP2-mediated Beta-arrestin signaling in neuroinflammatory condition
Paper: PGE2 inhibits IL-10 production via EP2-mediated β-arrestin signaling in neuroinflammatory condition. Chun-Hsien Chu, et al. Mol Neurobiol. ;52(1):587-600. PMC4362923, Fig. 6
Candidate Homo sapiens genes, from OCR of the figure and alias matching: MAPK9, MAPK11, MAPK8, MAPK14, IRF6, IL10, MAPK3, MAPK10, MAPK1, TLR4, TNF, NFKB1, MAPK13, MAPK12

Caption: Our working model illustrated that sequential release of pro-inflammatory factors suppresses later IL-10 production in LPS-stimulated microglia. In time frame of neuroinflammatory cascade, IL-10 expression was later than most pro-inflammatory factors such as TNF-α, COX-2 and PGE2. Directly treated cells with early released pro-inflammatory factors or microglia conditioned medium from enriched microglia treated with LPS failed to initiate IL-10 production in the absence of LPS. Thus, it is plausible that IL-10 induction was dependent on intrinsic signal events such as MAPK and NF-κb pathways, but not in need of early released pro-inflammatory factors. Conversely, deficiency in tnf-α and cox-2 gene significantly decreased PGE2 production but increased IL-10 production. Exogenous addition of PGE2 inhibited LPS-induced IL-10 production via EP2-mediating G protein-independent β-arrestin signaling pathway. Together, our results showed that an extracellular autocrine cascade from TNF-α and PGE2 plays a negative role in the regulation of LPS-induced IL-10 production in microglia.
